Organic anion transporter 3
Class: transporter
Family: Organic anion transporters (OATs)
Genes: human SLC22A8; mouse Slc22a8; rat Slc22a8

Ligands:
- Approved drug: cefalotin (inhibitor, inhibition; pIC50 7.6; human; PMID 11909604)
- NPT520-34 (inhibitor, inhibition; pIC50 6.6; human; PMID 34117864)